MNXR189748: 5-methylthioribose kinase

Reaction: 5-Methylthio-5-deoxy-D-ribose 1-phosphate + ADP = ATP + 5-(methylsulfanyl)-D-ribose
Not balanced or not checked.
Compounds:
- 5-Methylthio-5-deoxy-D-ribose 1-phosphate (MNXM1103417; seedM:cpd29669)
- ADP (MNXM40333; chebi:456216), C10H12N5O10P2, charge -3, SMILES NC1=NC=NC2=C1N=CN2[C@@H]1O[C@H](COP(=O)([O-])OP(=O)([O-])[O-])[C@@H](O)[C@H]1O
- ATP (MNXM3; chebi:30616), C10H12N5O13P3, charge -4, SMILES NC1=NC=NC2=C1N=CN2[C@@H]1O[C@H](COP(=O)([O-])OP(=O)([O-])OP(=O)([O-])[O-])[C@@H](O)[C@H]1O
- 5-(methylsulfanyl)-D-ribose (MNXM729972; chebi:78440), C6H12O4S, charge 0, SMILES CSC[C@H]1OC(O)[C@H](O)[C@@H]1O
EC numbers: 2.7.1.100 (S-methyl-5-thioribose kinase)

The same reaction in each source database:
- ModelSEED rxn30038 (5-methylthioribose kinase; MTRK): ATP + 5-Methylthio-D-ribose = ADP + 5-Methylthio-5-deoxy-D-ribose 1-phosphate
